Salb-GEM: penicillin breakdown
Organism: Streptomyces albus J1074
1 reaction and 2 genes.
The model file names no subsystems; reactions are grouped by the subsystem or pathway that their identifiers have in BiGG, VMH, KEGG or MetaCyc, so a group may be only a fragment of its pathway.

reaction | equation | compartment | EC | gene rule | PMID
PENAM: Penicillin amidohydrolase | H2O + Penicillin G ⇌ 6-Aminopenicillanate + Phenylacetic acid | cytoplasm | 3.5.1.11 | XNR_2131 or XNR_2225 | -